Pathway: naphthalene degradation
Organism: Pseudomonas putida (Arthrobacter siderocapsulatus)

Class: Aromatic compound metabolism

Member: 1,2-dihydroxy-1,2-dihydronaphthalene dehydrogenase, gene nahB, UniProt P0A169, EC 1.3.1.29, 1.3.1.60
  (1R,2S)-1,2-dihydronaphthalene-1,2-diol + NAD(+) = naphthalene-1,2-diol + NADH + H(+) [RHEA:11832]
  cis-1,2-dihydroxy-1,2-dihydrodibenzothiophene + NAD(+) = 1,2-dihydroxydibenzothiophene + NADH + H(+) [RHEA:24188]
Member: 1,2-dihydroxynaphthalene dioxygenase, gene nahC, UniProt P11861, EC 1.13.11.56
  naphthalene-1,2-diol + O2 = 2-hydroxychromene-2-carboxylate + H(+) [RHEA:27310] PMID:7204331
  Cofactors: Fe(2+)
  Regulation: Inhibited by bathophenanthroline sulfonate, o-phenanthroline, 8-hydroxyquinoline, 2,2'-dipyridyl and p-chlormercuribenzoate. Also inhibited by Hg(2+), Cu(2+), Co(2+) and Fe(3+) ions.
  Function: Involved in the naphthalene catabolic pathway. Catalyzes the meta-cleavage of 1,2-dihydroxynaphthalene (1,2-DHN) to yield 2-hydroxychromene-2-carboxylic acid. Can also cleave 3-methylcatechol and 4-methylcatechol.
Member: 1,2-dihydroxynaphthalene dioxygenase, gene nahC, UniProt P0A109, EC 1.13.11.56
  naphthalene-1,2-diol + O2 = 2-hydroxychromene-2-carboxylate + H(+) [RHEA:27310]
  Cofactors: Fe(2+)
Member: 2-hydroxychromene-2-carboxylate isomerase, gene nahD, UniProt Q51948, EC 5.99.1.4
  2-hydroxychromene-2-carboxylate = (3E)-4-(2-hydroxyphenyl)-2-oxobut-3-enoate [RHEA:27401] PMID:1447127
  Cofactors: glutathione
Member: Trans-O-hydroxybenzylidenepyruvate hydratase-aldolase, gene nahE, UniProt Q51947, EC 4.1.2.45
  (3E)-4-(2-hydroxyphenyl)-2-oxobut-3-enoate + H2O = salicylaldehyde + pyruvate [RHEA:27389] PMID:1447127
  Function: Involved in the naphthalene upper catabolic pathway. Catalyzes the transformation of trans-O-hydroxybenzylidenepyruvate (THBPA) to salicylaldehyde and pyruvate. The reaction is reversible. Can also use substrate which carry trans-alpha,beta-unsaturated keto acid side chain and adjacent hydroxyl group such as trans-4-(3-hydroxy-2-thianaphthenyl)-2-oxo-but-3-enoate, trans-4-(3-hydroxy-2-benzofuranyl)-2-oxobut-3-enoate, and trans-4-(3-hydroxy-2-thienyl)-2-oxobut-3-enoate.
Member: Trans-O-hydroxybenzylidenepyruvate hydratase-aldolase, gene nahE, UniProt P0A144, EC 4.1.2.45
  (3E)-4-(2-hydroxyphenyl)-2-oxobut-3-enoate + H2O = salicylaldehyde + pyruvate [RHEA:27389]
  Function: Involved in the naphthalene upper catabolic pathway. Catalyzes the transformation of trans-O-hydroxybenzylidenepyruvate (THBPA) to salicylaldehyde and pyruvate. The reaction is reversible (By similarity).
Member: Salicylaldehyde dehydrogenase, gene nahF, UniProt P0A391, EC 1.2.1.65
  salicylaldehyde + NAD(+) + H2O = salicylate + NADH + 2 H(+) [RHEA:18537]
Member: Salicylate hydroxylase, gene nahG, UniProt P23262, EC 1.14.13.1
  salicylate + NADH + O2 + 2 H(+) = catechol + CO2 + NAD(+) + H2O [RHEA:11004]
  Cofactors: FAD
Member: Salicylate hydroxylase, gene nahG, UniProt Q53552, EC 1.14.13.1
  salicylate + NADH + O2 + 2 H(+) = catechol + CO2 + NAD(+) + H2O [RHEA:11004]
  Cofactors: FAD
Member: 4-hydroxy-2-oxovalerate aldolase, gene nahM, UniProt P51017, EC 4.1.3.39
  (S)-4-hydroxy-2-oxopentanoate = acetaldehyde + pyruvate [RHEA:22624]
Member: Dibenzothiophene metabolism operon protein NahQ/DoxH, gene nahQ, UniProt Q51946
  Function: May be involved in the conversion of 2-hydroxy-4-(2'-oxo-3,5-cyclohexadienyl)-buta-2,4-dienoate to cis-O-hydroxybenzylidenepyruvate. DoxH and DoxJ encode different enzymes that may have interchangeable functions.
Member: Naphthalene 1,2-dioxygenase system, ferredoxin component, gene ndoA, UniProt P0A185
  Cofactors: [2Fe-2S] cluster
  Function: Component of the naphthalene dioxygenase (NDO) multicomponent enzyme system which catalyzes the incorporation of both atoms of molecular oxygen into naphthalene to form cis-(1R,2S)-dihydroxy-1,2-dihydronaphthalene (PubMed:10692370, PubMed:2294093, PubMed:6874638). Functions as an intermediate electron transfer protein via a specific interaction with iron sulfur protein components (ISP) (NdoB and NdoC) (PubMed:2294093). Also able to catalyze the cis-dihydroxylation of biphenyl and phenanthrene (PubMed:10692370).
  Evidence for the pathway: curator inference (PMID:10692370)
Member: Naphthalene 1,2-dioxygenase system, large oxygenase component, gene ndoB, UniProt P0A110, EC 1.14.12.12
  naphthalene + NADH + O2 + H(+) = (1R,2S)-1,2-dihydronaphthalene-1,2-diol + NAD(+) [RHEA:19173] PMID:10692370, PMID:6874638
  Cofactors: [2Fe-2S] cluster, Fe(2+)
  Evidence for the pathway: curator inference (PMID:10692370)
Member: Naphthalene 1,2-dioxygenase system, small oxygenase component, gene ndoC, UniProt P0A112
  Function: Component of the naphthalene dioxygenase (NDO) multicomponent enzyme system which catalyzes the incorporation of both atoms of molecular oxygen into naphthalene to form cis-(1R,2S)-dihydroxy-1,2-dihydronaphthalene. The beta subunit seems to have a structural role in the holoenzyme. Also able to catalyze the cis-dihydroxylation of biphenyl and phenanthrene (PubMed:10692370).
  Evidence for the pathway: curator inference (PMID:10692370)
Member: Naphthalene 1,2-dioxygenase system ferredoxin--NAD(P)(+), reductase component, gene ndoR, UniProt Q52126, EC 1.18.1.7
  2 reduced [2Fe-2S]-[ferredoxin] + NAD(+) + H(+) = 2 oxidized [2Fe-2S]-[ferredoxin] + NADH [RHEA:16521] PMID:2294092, PMID:7037744
  2 reduced [2Fe-2S]-[ferredoxin] + NADP(+) + H(+) = 2 oxidized [2Fe-2S]-[ferredoxin] + NADPH [RHEA:20125] PMID:2294092, PMID:7037744
  Cofactors: [2Fe-2S] cluster, FAD
  Regulation: Strongly inhibited by p-chloromercuribenzoate. Also inhibited by N-ethylmaleimide and o-phenanthroline.
  Evidence for the pathway: curator inference (PMID:10692370)
